Automatic matches of the figure's words to Homo sapiens gene names (unchecked): NUP153, RELN, DNAJC5, SCUBE1, LAMA2, MUC16, DPYD, HERC2, PRRC2B, MUC17, MUC5B, IGK, IGL, KIF13B, IGHA2, MUC2, INHBB, SPG11, THSD7B, ZAN, MALRD1, FBN3, TNXB, HSPG2, TRA, CACNA2D2, NOTCH2, CUBN, CSMD2, LRP1, VWF, TRB, DNAAF2, ANKRD17, FBN2, SYNE1, TTN, CORIN
Automatic matches of the figure's words to Mus musculus gene names (unchecked): Nup153, Reln, Dnajc5, Scube1, Lama2, Muc16, Dpyd, Herc2, Prrc2b, Muc17, Muc5b, Igk, Igl, Kif13b, Muc2, Inhbb, Spg11, Thsd7b, Zan, Malrd1, Tnxb, Hspg2, Ofca2, Cacna2d2, Notch2, Cubn, Csmd2, Lrp1, Vwf, Dnaaf2, Ankrd17, Fbn2, Syne1, Ttn, Corin, Fbn1

Caption: Affected/altered physiological/cellular pathways using the 58 serum peptide/protein assignments from that distinguished CABG with T2DM patients from CABG patients without T2DM from the sera samples used in panel D. Analysis was performed using Ingenuity Pathway Analysis (IPA) bioinformatics software (Qiagen, Inc.).
Paper: Serum discrimination and phenotype assessment of coronary artery disease patents with and without type 2 diabetes prior to coronary artery bypass graft surgery. James R. Hocker, et al. PLoS One. 2020;15(8):e0234539. PMC7527241, F7
Pathway figure: Serum discrimination and phenotype assessment of coronary artery disease patents with and without type 2 diabetes prior to coronary artery bypass graft surgery
